Pathway: GMP biosynthesis
Organism: Vibrio vulnificus (strain YJ016)

Class: Purine metabolism

Sub-pathway: GMP from XMP (L-Gln route)
Step 1 of 1: GMP synthase [glutamine-hydrolyzing], gene guaA (VV0776), UniProt Q7MNE1, EC 6.3.5.2
  XMP + L-glutamine + ATP + H2O = GMP + L-glutamate + AMP + diphosphate + 2 H(+) [RHEA:11680]
  Evidence for the pathway: by sequence model
